RNASEH1 (Homo sapiens): relations recorded in Comparative Toxicogenomics Database
This database curates links between chemicals and genes. Its gene-to-gene pairs are inferred by rule, often only because both genes are linked to the same chemical, so the cited papers may not show a direct effect.

RNASEH1 has its expression controlled by INS [PMID 28628672]; NOG [PMID 27188386].
RNASEH1 is affected by 17beta-estradiol [PMID 16474171]; 2-methylcholine [PMID 21179406]; 3-isobutyl-1-methyl-7H-xanthine [PMID 28628672]; AM-251 [PMID 16500647]; FR900359 [PMID 37730182]; Mercury [PMID 16823088]; Resveratrol [PMID 23557933]; Selenium [PMID 19244175]; Vitamin E [PMID 19244175]; aflatoxin B1 [PMID 30157460]; all-trans-retinoic acid [PMID 33167477]; benzo[a]pyrene [PMID 19770486, 20498004, 22228805]; bisphenol A [PMID 16474171, 25181051]; bisphenol F [PMID 28628672]; caffeine [PMID 35688186]; cobalt dichloride [PMID 19376846]; coumarin [PMID 35688186]; cyclosporin A [PMID 20106945]; cylindrospermopsin [PMID 24921660]; dexamethasone [PMID 28628672]; diethylstilbestrol [PMID 36621641]; dorsomorphin [PMID 27188386]; ethyl methanesulfonate [PMID 23649840]; genistein [PMID 16474171]; indometacin [PMID 28628672].
RNASEH1 is affected by phenylmercury acetate [PMID 26272509, 27188386]; piroxicam [PMID 21858171]; polychlorobiphenyl [PMID 16474171]; temozolomide [PMID 31758290]; testosterone undecanoate [PMID 19074003].